Incorporation of arachidonic acid into membrane-bound phospholipids by the Lands pathway ()
Lysophospholipid acyltransferases and leukotriene biosynthesis: intersection of the Lands cycle and the arachidonate PI cycle. Robert C. Murphy, et al. J Lipid Res. 2019 Feb;60(2):219-226. PMC6358305, Fig. 2

Incorporation of arachidonic acid into membrane-bound phospholipids by the Lands pathway (). Free AA is converted to the CoA ester and then a substrate for lysophospholipid acyltransferases located in the ER for incorporation into membrane phospholipids. The free AA can also be a substrate for various oxidation reactions to form bioactive eicosanoids or β-oxidation, while CoA esters can be substrates for acyltransferases to for cholesteryl esters or diacyl- and triacylglycerols.

Candidate Homo sapiens genes, from OCR of the figure and alias matching: MT-CO2, MT-CO1, C2, LOX, TES, ACAT1, ACAT2, DGAT1, DGAT2
